MNXR107203: acetyl-CoA:hydrogen-sulfide S-acetyltransferase

Reaction: acetyl-CoA + hydrogen sulfide = thioacetate + CoA
Mass and charge balanced.
Compounds:
- acetyl-CoA (MNXM1104266; chebi:57288), C23H34N7O17P3S, charge -4, SMILES CC(=O)SCCNC(=O)CCNC(=O)[C@H](O)C(C)(C)COP(=O)([O-])OP(=O)([O-])OC[C@H]1O[C@@H](N2C=NC3=C2N=CN=C3N)[C@H](O)[C@@H]1OP(=O)([O-])[O-]
- hydrogen sulfide (MNXM1366460; chebi:29919), HS, charge -1, SMILES [H][S-]
- thioacetate (MNXM4845; chebi:30320), C2H3OS, charge -1, SMILES CC(=O)[S-]
- CoA (MNXM727276; chebi:57287), C21H32N7O16P3S, charge -4, SMILES CC(C)(COP(=O)([O-])OP(=O)([O-])OC[C@H]1O[C@@H](N2C=NC3=C2N=CN=C3N)[C@H](O)[C@@H]1OP(=O)([O-])[O-])[C@@H](O)C(=O)NCCC(=O)NCCS
EC numbers: 2.3.1.10 (hydrogen-sulfide S-acetyltransferase)

The same reaction in each source database:
- KEGG R01850 (acetyl-CoA:hydrogen-sulfide S-acetyltransferase): Acetyl-CoA + Hydrogen sulfide <=> CoA + Thioacetate
- MetaCyc HYDROGEN-SULFIDE-S-ACETYLTRANSFERASE-RXN: acetyl-CoA + hydrogen sulfide => thioacetate + coenzyme A + H+
- Rhea 16625: hydrogen sulfide + acetyl-CoA = thioacetate + CoA
- ModelSEED rxn01349 (acetyl-CoA:hydrogen-sulfide S-acetyltransferase; Hydrogen-sulfide S-acetyltransferase; R01850; hydrogen-sulfide S-acetyltransferase; hydrogen-sulfide acetyltransferase): Acetyl-CoA + H2S = CoA + Thioacetate
